Reaction: 3,4-dihydroxybenzoate + O2 = Acceptor + 2 H2O
Not balanced or not checked.
Compounds:
- 3,4-dihydroxybenzoate (MNXM1137687; chebi:36241), C7H5O4, charge -1, SMILES O=C([O-])C1=CC(O)=C(O)C=C1
- O2 (MNXM735438; chebi:15379), O2, charge 0, SMILES O=O
- Acceptor (MNXM8975; keggC:C00028)
- H2O (WATER; mnx:WATER), H2O, charge 0, SMILES [H]O[H]

The same reaction in each source database:
- SABIO-RK: O2 + 3,4-Dihydroxybenzoate = 2 H2O + Oxidized donor

Names: laccase
EC numbers: 1.10.3.2 (laccase)
Source identifiers: SABIO-RK 15807
MetaNetX MNXR195191
